Organism: Cutibacterium acnes (strain DSM 16379 / KPA171202) (Propionibacterium acnes)

Member: Pyridoxal 5'-phosphate synthase subunit PdxS, gene pdxS (PPA0965), UniProt Q6A948, EC 4.3.3.6
  aldehydo-D-ribose 5-phosphate + D-glyceraldehyde 3-phosphate + L-glutamine = pyridoxal 5'-phosphate + L-glutamate + phosphate + 3 H2O + H(+) [RHEA:31507]
  Evidence for the pathway: by sequence model
Member: Pyridoxal 5'-phosphate synthase subunit PdxT, gene pdxT (PPA0966), UniProt Q6A947, EC 4.3.3.6, 3.5.1.2
  aldehydo-D-ribose 5-phosphate + D-glyceraldehyde 3-phosphate + L-glutamine = pyridoxal 5'-phosphate + L-glutamate + phosphate + 3 H2O + H(+) [RHEA:31507]
  L-glutamine + H2O = L-glutamate + NH4(+) [RHEA:15889]
  Function: Catalyzes the hydrolysis of glutamine to glutamate and ammonia as part of the biosynthesis of pyridoxal 5'-phosphate. The resulting ammonia molecule is channeled to the active site of PdxS.
  Evidence for the pathway: by sequence model

Pathway: pyridoxal 5'-phosphate biosynthesis (cofactor biosynthesis) in Cutibacterium acnes (strain DSM 16379 / KPA171202) (Propionibacterium acnes).
